Genes coding for apicoplast ribosome subunits

Organism: Plasmodium falciparum 3D7
Source: Malaria Parasite Metabolic Pathways (MPMP)

Category: Physiology > Apicoplast functions

Proteins in the map:
- PF3D7_0811900: RNA-binding protein, putative
- PF3D7_0932600
- PF3D7_1413400: 30S ribosomal protein S9, putative
- PF3D7_1460900: ribosomal protein S10, apicoplast, putative
- PF3D7_0317600: 40S ribosomal protein S11, putative
- PF3D7_1137500: ribosomal protein s14, apicoplast, putative
- PF3D7_1106100: ribosomal protein s15, apicoplast, putative
- PF3D7_0613400: 50s ribosomal protein l18, apicoplast, putative
- PF3D7_1210000: 50S ribosomal protein L1, apicoplast, putative
- PF3D7_0516900: 60S ribosomal protein L2
- PF3D7_0918200
- PF3D7_0524600: 50S ribosomal protein L12, apicoplast, putative
- PF3D7_1429100: ribosomal protein l15, apicoplast, putative
- PF3D7_0522500: 50S ribosomal protein L17, apicoplast, putative
- PF3D7_0827500: ribosomal protein l21, apicoplast, putative
- PF3D7_1467400: 50S ribosomal protein L22, apicoplast, putative
- PF3D7_1223900: 50S ribosomal protein L24, putative
- PF3D7_1034200: ribosomal protein l27, putative
- PF3D7_0503000: 50S ribosomal protein L28, apicoplast, putative
- PF3D7_1208000: ribosomal protein L29, apicoplast, putative
- PF3D7_0810100
- PF3D7_0907800
- PF3D7_API01500: apicoplast ribosomal protein L2
- PF3D7_API04300: DNA-directed RNA polymerase subunit beta, putative
